A compound

## Properties
  Formula: C4H7NO5
  Exact mass: 149.0324
  Mol weight: 149.10

## Reactions
  this compound <=> Glycine + Glyoxylate (R09718, EC 4.1.3.41)
  this compound <=> Iminoaspartate + H2O (R13464, EC 4.2.1.184)

## Pathways
  Glyoxylate and dicarboxylate metabolism (map00630)
  Metabolic pathways (map01100)
  Microbial metabolism in diverse environments (map01120)

Name of this compound: D-erythro-3-Hydroxyaspartate
KEGG compound C19838
Also called: (3S)-3-Hydroxy-D-aspartate; (2R,3S)-beta-Hydroxyaspartate

## Cross-references
  PubChem: 135626305
  PDB-CCD: 999[PDBj]
